Decrease,  hatching of egg
Key event 2057, AOP-Wiki

Level of organisation: Individual
Upstream events: Increase, Incomplete ecdysis

Part of:
- Doda decarboxylase leading to mortality (AOP 466, as key event)